# SUM1 regulon

Organism: Candida glabrata CBS138
Source: YEASTRACT+
Targets: 2 genes: 0 with DNA binding evidence, 2 with expression evidence, 0 with both
Sign: positive means that the factor raises the gene's expression

RT-PCR - wt vs TF mutant (indirect evidence; PMID 24252826). Strain CBS138. Condition: Control. Genes negatively regulated (2):
MATalpha1, MATalpha2

Systematic name: CAGL0J10956g
